MNXR97196: Carnitine O-palmitoyltransferase

Reaction: (R)-carnitine (MNXM1105737) + (4Z,7Z,10Z,13Z,16Z)-docosapentaenoyl-CoA (MNXM1106061) = CoA (MNXM727276) + (4E,7E,10E,13E,16E)-docosapentaenoylcarnitine (MNXM8558)
Mass and charge balanced.
Compounds:
- (R)-carnitine (MNXM1105737; chebi:16347), C7H15NO3, charge 0, SMILES C[N+](C)(C)C[C@H](O)CC(=O)[O-]
- (4Z,7Z,10Z,13Z,16Z)-docosapentaenoyl-CoA (MNXM1106061; chebi:76368), C43H64N7O17P3S, charge -4, SMILES CCCCC/C=C\C/C=C\C/C=C\C/C=C\C/C=C\CCC(=O)SCCNC(=O)CCNC(=O)[C@H](O)C(C)(C)COP(=O)([O-])OP(=O)([O-])OC[C@H]1O[C@@H](N2C=NC3=C2N=CN=C3N)[C@H](O)[C@@H]1OP(=O)([O-])[O-]
- CoA (MNXM727276; chebi:57287), C21H32N7O16P3S, charge -4, SMILES CC(C)(COP(=O)([O-])OP(=O)([O-])OC[C@H]1O[C@@H](N2C=NC3=C2N=CN=C3N)[C@H](O)[C@@H]1OP(=O)([O-])[O-])[C@@H](O)C(=O)NCCC(=O)NCCS
- (4E,7E,10E,13E,16E)-docosapentaenoylcarnitine (MNXM8558; chebi:134423), C29H47NO4, charge 0, SMILES CCCCC/C=C/C/C=C/C/C=C/C/C=C/C/C=C/CCC(=O)OC(CC(=O)[O-])C[N+](C)(C)C

The same reaction in each source database:
- BiGG DCSPTN1CPT1 (Carnitine O-palmitoyltransferase): Coenzyme A + Docosa-4,7,10,13,16-pentaenoyl carnitine = L-Carnitine + Docosa-4,7,10,13,16-pentaenoyl coenzyme A
- BiGG DCSPTN1CPT2 (Carnitine transferase): L-Carnitine + Docosa-4,7,10,13,16-pentaenoyl coenzyme A = Coenzyme A + Docosa-4,7,10,13,16-pentaenoyl carnitine
